Reaction: Electron transfer flavoprotein oxidized + ubiquinol-8 = Electron transfer flavoprotein reduced + ubiquinone-8
Not balanced or not checked.
Compounds:
- Electron transfer flavoprotein oxidized (MNXM11479; biggM:etfox)
- ubiquinol-8 (MNXM191; chebi:61682), C49H76O4, charge 0, SMILES COC1=C(O)C(C)=C(C/C=C(\C)CC/C=C(\C)CC/C=C(\C)CC/C=C(\C)CC/C=C(\C)CC/C=C(\C)CC/C=C(\C)CCC=C(C)C)C(O)=C1OC
- Electron transfer flavoprotein reduced (MNXM11480; biggM:etfrd)
- ubiquinone-8 (MNXM1368798; chebi:61683), C49H74O4, charge 0, SMILES COC1=C(OC)C(=O)C(C/C=C(\C)CC/C=C(\C)CC/C=C(\C)CC/C=C(\C)CC/C=C(\C)CC/C=C(\C)CC/C=C(\C)CCC=C(C)C)=C(C)C1=O

The same reaction in each source database:
- BiGG: Electron transfer flavoprotein oxidized + Ubiquinol-8 = Electron transfer flavoprotein reduced + Ubiquinone-8
- ModelSEED: 2 H+ + Ubiquinone-8 + Electron transfer flavoprotein reduced = Ubiquinol-8 + Electron transfer flavoprotein oxidized

Names: Electron transfer flavoprotein-ubiquinone oxidoreductase; R_ETFQO

Source identifiers: BiGG ETFQO_1, ModelSEED rxn34658
MetaNetX MNXR180681
